MNXR170859: reaction in the MetaNetX namespace

Reaction: 2 oxidized [azurin] (MNXM1090233) + tyramine (MNXM603) + H2O (WATER) = 2 reduced [azurin] (MNXM1090234) + (4-hydroxyphenyl)acetaldehyde (MNXM479) + NH4(+) (MNXM729302)
Not balanced or not checked.
Compounds:
- oxidized [azurin] (MNXM1090233; rheaG:11034)
- tyramine (MNXM603; chebi:327995), C8H12NO, charge 1, SMILES [NH3+]CCC1=CC=C(O)C=C1
- H2O (WATER; mnx:WATER), H2O, charge 0, SMILES [H]O[H]
- reduced [azurin] (MNXM1090234; rheaG:11035)
- (4-hydroxyphenyl)acetaldehyde (MNXM479; chebi:15621), C8H8O2, charge 0, SMILES O=CCC1=CC=C(O)C=C1
- NH4(+) (MNXM729302; chebi:28938), H4N, charge 1, SMILES [H][N+]([H])([H])[H]

The same reaction in each source database:
- Rhea 57128: 2 oxidized [azurin] + tyramine + H2O = 2 reduced [azurin] + (4-hydroxyphenyl)acetaldehyde + NH4(+) + 2 H(+)
